GT2 (cpd21587) in ModelSEED biochemistry

KEGG G00119

Formed in:
- UDP-N-acetyl-D-galactosamine + GT3 <=> UDP + GT2 (rxn39551)
Consumed in:
- UDP-galactose + GT2 <=> UDP + GT1c (rxn39552)